ADAR2-mediated RNA editing in cancer development
The Role of RNA Editing in Cancer Development and Metabolic Disorders. Che-Pei Kung, et al. Front Endocrinol (Lausanne). 2018;9:762. PMC6305585, Figure 3

ADAR2-mediated RNA editing in cancer development. The color of the first arrow in each pathway indicates the mechanism (refer to Figure ) by which ADAR2 regulates its direct targets, depicted in pink icons or shapes. Dashed lines indicate suggested/unproven functions/relationships. Specific diseases and phenotypes/functions affected by ADAR2-mediated RNA editing are only labeled in the first appearance (ex. brain cancer). HCC, hepatocellular carcinoma; ESCC, esophageal squamous cell carcinoma; CRC, colorectal cancer. The figure was created with BioRender.

Automatic matches of the figure's words to Homo sapiens gene names (unchecked): SKP2, MIR21, MIR221, MIR222, AMFR, RAP2A, ADAM12, PCDH9, COPA, NDUFA13, IGFBP7, SLC22A3, ACTN4, PODXL
